RTKI cpd
Danio rerio, Comparative Toxicogenomics Database, MeSH C101044

RTKI cpd results in decreased expression of mRNA:
- mbpa (PMID 24262764)

Interactions in context:
- RTKI cpd inhibits the reaction [bisphenol A results in increased phosphorylation of MAPK1 protein] (PMID 26490843)
- RTKI cpd inhibits the reaction [bisphenol A results in increased phosphorylation of MAPK3 protein] (PMID 26490843)

Effects on cell and tissue processes:
- RTKI cpd results in decreased blood circulation, in Blood Vessels (PMID 24262764)
- RTKI cpd inhibits the reaction [1-(4-(6-bromobenzo(1,3)dioxol-5-yl)-3a,4,5,9b-tetrahydro-3H-cyclopenta(c)quinolin-8-yl)ethanone results in decreased oocyte maturation], in Oocytes (PMID 26490843)
- RTKI cpd inhibits the reaction [bisphenol A results in decreased oocyte maturation], in Oocytes (PMID 26490843)
- RTKI cpd inhibits the reaction [nonylphenol results in decreased oocyte maturation], in Oocytes (PMID 26490843)
- RTKI cpd inhibits the reaction [tetrabromobisphenol A results in decreased oocyte maturation], in Oocytes (PMID 26490843)
- RTKI cpd inhibits the reaction [tetrachlorodian results in decreased oocyte maturation], in Oocytes (PMID 26490843)
